Ligand: L-Cysteine
Organism: Homo sapiens

Receptors in cell-cell communication lists:
IL6R (Interleukin-6 receptor subunit alpha): listed by MetaLinksDB; metabolite binding; score 800
LEPR (Leptin receptor): listed by MetaLinksDB; metabolite binding; score 825
SLC43A2 (Large neutral amino acids transporter small subunit 4): listed by MEBOCOST; metabolite transporter
SLC7A11 (Cystine/glutamate transporter): listed by MEBOCOST; metabolite transporter; PMID 33000412